MNXR147752: 1,2-diacyl-sn-glycerol acylhydrolase

Reaction: Glyceride (MNXM733610) + Carboxylic acid (MNXM739620) = 1,2-Diacyl-sn-glycerol (MNXM738571) + H2O (WATER)
Not balanced or not checked.
Compounds:
- Glyceride (MNXM733610; seedM:cpd01297), C4H7O4*, charge 0, SMILES [*]C(=O)OCC(O)CO
- Carboxylic acid (MNXM739620; seedM:cpd00049), CHO2*, charge 0, SMILES [*]C(=O)O[H]
- 1,2-Diacyl-sn-glycerol (MNXM738571; seedM:cpd11423), C5H6O5*2, charge 0, SMILES [*]C(=O)OCC(CO)OC([*])=O
- H2O (WATER; mnx:WATER), H2O, charge 0, SMILES [H]O[H]
EC numbers: 3.1.1.3 (triacylglycerol lipase); 3.1.1.79 (hormone-sensitive lipase)

The same reaction in each source database:
- ModelSEED rxn06217 (1,2-diacyl-sn-glycerol acylhydrolase; Diacylglycerol acylhydrolase; R02687): H2O + 1,2-Diacyl-sn-glycerol = Carboxylic acid + H+ + Glyceride
- ModelSEED rxn15536 (Diacylglycerol acylhydrolase; 1,2-diacyl-sn-glycerol acylhydrolase; R05209): H2O + 1,2-Diacyl-sn-glycerol = Carboxylic acid + H+ + Glyceride
